Pathway: urea degradation
Organism: Mycobacterium bovis (strain ATCC BAA-935 / AF2122/97)

Class: Nitrogen metabolism

Sub-pathway: CO(2) and NH(3) from urea (urease route)
Step 1 of 1: Urease subunit gamma, gene ureA (BQ2027_MB1879), UniProt P0A677, EC 3.5.1.5
  urea + 2 H2O + H(+) = hydrogencarbonate + 2 NH4(+) [RHEA:20557]
  Location: Cytoplasm
  Evidence for the pathway: by sequence model
Step 1 of 1: Urease subunit beta, gene ureB (BQ2027_MB1880), UniProt P0A663, EC 3.5.1.5
  urea + 2 H2O + H(+) = hydrogencarbonate + 2 NH4(+) [RHEA:20557]
  Location: Cytoplasm
  Evidence for the pathway: by sequence model
Step 1 of 1: Urease subunit alpha, gene ureC (BQ2027_MB1881), UniProt P0A661, EC 3.5.1.5
  urea + 2 H2O + H(+) = hydrogencarbonate + 2 NH4(+) [RHEA:20557]
  Cofactors: Ni cation
  Location: Cytoplasm
  Evidence for the pathway: by sequence model
